# Disobutamide (USAN/INN)
KEGG drug D03871

## Properties
- Formula: C23H38ClN3O
- Exact mass: 407.2703
- Mol weight: 408.02

## Efficacy
- Antiarrhythmic, Cardiac depressant

## Cross-references
- CAS: 68284-69-5
- PubChem: 17397955
- LigandBox: D03871
- NIKKAJI: J18.780A
